# The Oligomeric Probable Pore-forming SpoIIA Toxin (SpoIIA) Family (TC 9.A.10)

Transporter Classification Database family. Class 9: Incompletely Characterized Transport Systems; subclass 9.A: Recognized transporters of unknown biochemical mechanism. 5 transport systems.

9.A.10.1.1  The SpoIISA oligomeric toxin with 3 N-terminal TMSs and a C-terminal hydrophilic domain. The oligomeric structure probably forms a pore in the membrane. The anti-toxin, SpoIISB (56 aas; O34800) forms an A2B2 heterotetramer (Makroczyova J et al, 2014; PMID 25039482).
Example: SpoIIA toxin of Bacillus subtilis [Firmicites]
Substrates: protein
Protein: spoIISA (O34853) - Stage II sporulation protein SA - Bacillus subtilis (strain 168) - 2 TMS - Cell membrane / Multi-pass membrane protein
Structures: 3O6Q

9.A.10.1.2  SpoIIA homologue of 245 aas and 3 TMSs
Example: SpoIIA homologue of Bacillus cereus [Firmicutes]
Protein: C2QC43 - SpoIISA like protein - Bacillus cereus R309803 - 4 TMS

9.A.10.2.1  Uncharacterized protein of 314 aas and 4 N-terminal TMSs followed by a large hydrophilic domain.
Example: UP of Clostridium pasteurianum [Firmicutes]
Protein: L7EGF5 - Uncharacterized protein - Clostridium pasteurianum DSM 525 - 4 TMS

9.A.10.2.2  Uncharacterized protein of 314 aas and 4 TMSs.
Example: UP of Clostridium straminisolvens [Firmicutes]
Protein: W4V7Z9 - Uncharacterized protein - [Clostridium] straminisolvens JCM 21531 - 5 TMS

9.A.10.3.1  Uncharacterized protein of 189 aas and 6 TMSs
Example: UP of Borrelia turicatae [Spirochaetes]
Protein: A1QYM3 - Uncharacterized protein - Borrelia turicatae (strain 91E135) - 6 TMS